Resveratrol (part 10 of 12)
Rattus norvegicus, Comparative Toxicogenomics Database, MeSH D000077185

- Resveratrol inhibits the reaction [Phenylephrine results in increased histone H3-K9 acetylation], in Myocytes, Cardiac, Cells, Cultured (PMID 23297412)
- Resveratrol inhibits the reaction [[Phenylephrine results in increased histone H3-K9 acetylation] which binds to NPPA protein], in Myocytes, Cardiac, Cells, Cultured (PMID 23297412)
- Resveratrol inhibits the reaction [Oxygen deficiency results in increased hydrogen peroxide biosynthetic process], in Lung (PMID 24492474)
- Resveratrol inhibits the reaction [Oxygen deficiency results in increased hydrogen peroxide biosynthetic process], in Plasma (PMID 24492474)
- Resveratrol inhibits the reaction [Streptozocin results in increased hydrogen peroxide biosynthetic process], in Liver (PMID 25905778)
- Resveratrol inhibits the reaction [Tetrachlorodibenzodioxin affects hypermethylation of CpG island], in Mammary Glands, Animal (PMID 24136580)
- Resveratrol analog inhibits the reaction [bisphenol A results in increased inflammatory response], in Liver, Portal Vein (PMID 34067838)
- Resveratrol analog inhibits the reaction [[bisphenol A results in increased inflammatory response] which results in increased mononuclear cell migration], in Liver (PMID 34067838)
- Resveratrol inhibits the reaction [Arsenic Trioxide results in increased inflammatory response], in Liver (PMID 23023136)
- Resveratrol inhibits the reaction [bisphenol A results in increased inflammatory response], in Liver (PMID 37570835)
- Resveratrol inhibits the reaction [Diazinon results in increased inflammatory response], in Liver (PMID 35403302)
- Resveratrol results in decreased inflammatory response (PMID 23371441)
- Resveratrol results in decreased lactate biosynthetic process, in Blood (PMID 25895148)
- Chloroquine inhibits the reaction [Resveratrol inhibits the reaction [Glucose results in increased lactate dehydrogenase activity]], in Heart, Myoblasts, Cell Line (PMID 28713934)
- Resveratrol inhibits the reaction [Diethylhexyl Phthalate results in decreased lactate dehydrogenase activity], in Testis (PMID 26361869)
- Resveratrol inhibits the reaction [Fenitrothion results in increased lactate dehydrogenase activity], in Serum (PMID 34968465)
- Resveratrol inhibits the reaction [Glucose results in increased lactate dehydrogenase activity], in Heart, Myoblasts, Cell Line (PMID 28713934)
- Resveratrol inhibits the reaction [MIR136 promotes the reaction [Paraquat results in increased lactate dehydrogenase activity]], in PC12 Cells (PMID 35236239)
- Resveratrol inhibits the reaction [Paraquat results in increased lactate dehydrogenase activity], in PC12 Cells (PMID 35236239)
- Resveratrol inhibits the reaction [Streptozocin affects lactate metabolic process] (PMID 25050809)
- Resveratrol inhibits the reaction [Fructose affects L-ascorbic acid metabolic process], in Liver (PMID 22627169)
- Resveratrol inhibits the reaction [[Fructose affects L-ascorbic acid metabolic process] which results in decreased abundance of Ascorbic Acid], in Liver (PMID 22627169)
- Resveratrol analog inhibits the reaction [bisphenol A results in increased L-aspartate:2-oxoglutarate aminotransferase activity], in Plasma (PMID 34067838)
- Resveratrol inhibits the reaction [chromium hexavalent ion results in increased L-aspartate:2-oxoglutarate aminotransferase activity], in Liver (PMID 35024197)
- Resveratrol inhibits the reaction [Benzo(a)pyrene results in decreased learning] (PMID 32619457)
- Resveratrol inhibits the reaction [[lead acetate results in increased abundance of Lead] which results in decreased learning] (PMID 33978298)
- Resveratrol inhibits the reaction [sulfoxaflor affects leukocyte homeostasis], in Leukocytes (PMID 33733559)
- Resveratrol inhibits the reaction [acetamiprid results in increased leukocyte migration involved in inflammatory response], in Myocytes, Cardiac (PMID 39067744)
- Resveratrol inhibits the reaction [Fenitrothion results in increased leukocyte migration involved in inflammatory response], in Myocardium (PMID 34968465)
- Resveratrol affects lipid catabolic process, in Adipose Tissue (PMID 24012391)
- Resveratrol affects the reaction [[sulfoxaflor affects lipid catabolic process] which results in increased abundance of Malondialdehyde], in Spleen (PMID 33733559)
- Resveratrol affects the reaction [[sulfoxaflor affects lipid catabolic process] which results in increased abundance of Malondialdehyde], in Thymus Gland (PMID 33733559)
- Resveratrol analog inhibits the reaction [[bisphenol A affects lipid catabolic process] which results in increased abundance of Malondialdehyde], in Plasma (PMID 34067838)
- Resveratrol inhibits the reaction [[[Aflatoxin B1 co-treated with Ethanol] affects lipid catabolic process] which results in increased abundance of Malondialdehyde], in Liver (PMID 32894639)
- Resveratrol inhibits the reaction [[Cadmium Chloride results in increased lipid catabolic process] which results in increased abundance of Malondialdehyde], in Hippocampus (PMID 31433112)
- Resveratrol inhibits the reaction [[Cisplatin affects lipid catabolic process] which results in increased abundance of Malondialdehyde], in Ovary (PMID 33587916)
- Resveratrol inhibits the reaction [[Cisplatin affects lipid catabolic process] which results in increased abundance of Malondialdehyde], in Uterus (PMID 33587916)
- Resveratrol inhibits the reaction [Dietary Fats results in increased lipid catabolic process], in Serum (PMID 25025298)
- Resveratrol inhibits the reaction [Glucose results in increased lipid catabolic process], in Myocytes, Cardiac, Cells, Cultured (PMID 26054749)
- Resveratrol inhibits the reaction [Glucose results in increased lipid catabolic process], in Muscle, Smooth, Vascular, Cells, Cultured (PMID 24971582)
- Resveratrol inhibits the reaction [[Oxidopamine affects lipid catabolic process] which results in increased abundance of Malondialdehyde], in Substantia Nigra (PMID 34302886)
- Resveratrol inhibits the reaction [[Oxidopamine affects lipid catabolic process] which results in increased abundance of Malondialdehyde], in Corpus Striatum (PMID 34302886)
- Resveratrol inhibits the reaction [[Streptozocin co-treated with Niacinamide] results in increased lipid catabolic process], in Blood (PMID 23406761)
- Resveratrol inhibits the reaction [[Streptozocin co-treated with Niacinamide] results in increased lipid catabolic process], in Retina (PMID 23406761)
- Resveratrol inhibits the reaction [Streptozocin results in increased lipid catabolic process], in Liver (PMID 25905778)
- Resveratrol inhibits the reaction [Streptozocin results in increased lipid catabolic process], in Testis (PMID 26499206)
- Resveratrol results in decreased lipid catabolic process, in Hippocampus (PMID 31433112)
- [Resveratrol results in decreased lipid catabolic process] which results in decreased abundance of Malondialdehyde, in Hippocampus (PMID 31433112)
- [Fenofibrate co-treated with Resveratrol] inhibits the reaction [Fructose results in decreased lipid homeostasis], in Liver (PMID 26973390)
- [Fenofibrate co-treated with Resveratrol] inhibits the reaction [[Fructose results in decreased lipid homeostasis] which results in increased abundance of Triglycerides], in Liver (PMID 26973390)
- Resveratrol inhibits the reaction [[Cholesterol co-treated with Ergosterol] results in decreased lipid homeostasis], in Serum (PMID 25833014)
- Resveratrol inhibits the reaction [[[Cholesterol co-treated with Ergosterol] results in decreased lipid homeostasis] which results in decreased abundance of Cholesterol, HDL], in Serum (PMID 25833014)
- Resveratrol inhibits the reaction [[[Cholesterol co-treated with Ergosterol] results in decreased lipid homeostasis] which results in increased abundance of Cholesterol], in Serum (PMID 25833014)
- Resveratrol inhibits the reaction [[[Cholesterol co-treated with Ergosterol] results in decreased lipid homeostasis] which results in increased abundance of Triglycerides], in Serum (PMID 25833014)
- Resveratrol inhibits the reaction [Fructose results in decreased lipid homeostasis], in Liver (PMID 26973390)
- Resveratrol inhibits the reaction [[Fructose results in decreased lipid homeostasis] which results in increased abundance of Triglycerides], in Liver (PMID 26973390)
- [Fenofibrate co-treated with Resveratrol] inhibits the reaction [Fructose results in increased lipid oxidation], in Liver (PMID 26973390)
- [Fenofibrate co-treated with Resveratrol] inhibits the reaction [[Fructose results in increased lipid oxidation] which results in increased abundance of Malondialdehyde], in Liver (PMID 26973390)
- Resveratrol inhibits the reaction [[Cholesterol co-treated with Ergosterol] results in increased lipid oxidation], in Serum (PMID 25833014)
- Resveratrol inhibits the reaction [[[Cholesterol co-treated with Ergosterol] results in increased lipid oxidation] which results in increased abundance of Malondialdehyde], in Serum (PMID 25833014)
- Resveratrol inhibits the reaction [Dietary Fats results in increased lipid oxidation], in Muscle, Skeletal, Mitochondria, Muscle (PMID 25686565)
- Resveratrol inhibits the reaction [[Dietary Fats results in increased lipid oxidation] which results in increased abundance of Malondialdehyde], in Muscle, Skeletal, Mitochondria, Muscle (PMID 25686565)
- Resveratrol inhibits the reaction [[Fenitrothion affects lipid oxidation] which results in increased abundance of Malondialdehyde], in Heart (PMID 34968465)
- Resveratrol inhibits the reaction [[ferrous chloride co-treated with Ascorbic Acid] results in increased lipid oxidation], in Brain, Subcellular Fractions (PMID 23238474)
- Resveratrol inhibits the reaction [[[ferrous chloride co-treated with Ascorbic Acid] results in increased lipid oxidation] which results in increased abundance of Thiobarbituric Acid Reactive Substances], in Brain, Subcellular Fractions (PMID 23238474)
- Resveratrol inhibits the reaction [Fructose results in increased lipid oxidation], in Liver (PMID 22627169, 26973390)
- Resveratrol inhibits the reaction [[Fructose results in increased lipid oxidation] which results in increased abundance of Malondialdehyde], in Liver (PMID 26973390)
- Resveratrol inhibits the reaction [[Fructose results in increased lipid oxidation] which results in increased abundance of Thiobarbituric Acid Reactive Substances], in Liver (PMID 22627169)
- Resveratrol inhibits the reaction [[Hydrogen Peroxide co-treated with Enzymes and Coenzymes] promotes the reaction [Flutamide results in increased lipid oxidation]], in Hepatocytes, Cells, Cultured (PMID 25371773)
- Resveratrol inhibits the reaction [[Hydrogen Peroxide co-treated with Enzymes and Coenzymes] promotes the reaction [[Flutamide results in increased lipid oxidation] which results in increased abundance of Malondialdehyde]], in Hepatocytes, Cells, Cultured (PMID 25371773)
- Resveratrol inhibits the reaction [iron(II)-ascorbic acid complex results in increased lipid oxidation], in Microsomes, Liver (PMID 11316812)
- Resveratrol inhibits the reaction [[iron(II)-ascorbic acid complex results in increased lipid oxidation] which results in increased abundance of Thiobarbituric Acid Reactive Substances], in Microsomes, Liver (PMID 11316812)
- Resveratrol inhibits the reaction [Streptozocin results in increased lipid oxidation], in Liver (PMID 26286521)
- Resveratrol inhibits the reaction [Streptozocin results in increased lipid oxidation], in Kidney (PMID 22733486, 24413998)
- Resveratrol inhibits the reaction [[Streptozocin results in increased lipid oxidation] which results in increased abundance of Malondialdehyde], in Liver (PMID 26286521)
- Resveratrol inhibits the reaction [[Streptozocin results in increased lipid oxidation] which results in increased abundance of Malondialdehyde], in Kidney (PMID 22733486, 24413998)
- Resveratrol results in decreased lipid oxidation, in Lung (PMID 16488442)
- Resveratrol results in decreased lipid oxidation, in Kidney (PMID 16488442)
- Resveratrol results in decreased lipid oxidation, in Heart (PMID 26878793)
- Resveratrol results in decreased lipid oxidation, in Testis (PMID 26348076)
- Resveratrol results in decreased lipid oxidation, in Kidney, Mitochondria (PMID 25895148)
- [Resveratrol results in decreased lipid oxidation] which results in decreased abundance of 4-hydroxy-2-nonenal, in Kidney, Mitochondria (PMID 25895148)
- [[Resveratrol results in decreased lipid oxidation] which results in decreased abundance of 4-hydroxy-2-nonenal] which results in decreased protein alkylation, in Kidney, Mitochondria (PMID 25895148)
- [Resveratrol results in decreased lipid oxidation] which results in decreased abundance of Malondialdehyde, in Lung (PMID 16488442)
- [Resveratrol results in decreased lipid oxidation] which results in decreased abundance of Malondialdehyde, in Kidney (PMID 16488442)
- [Resveratrol results in decreased lipid oxidation] which results in decreased abundance of Malondialdehyde, in Heart (PMID 26878793)
- [Resveratrol results in decreased lipid oxidation] which results in decreased abundance of Malondialdehyde, in Testis (PMID 26348076)
- Resveratrol inhibits the reaction [Benzo(a)pyrene results in decreased locomotion involved in locomotory behavior] (PMID 32619457)
- Resveratrol inhibits the reaction [Tetrachlorodibenzodioxin affects mammary duct terminal end bud growth], in Mammary Glands, Animal (PMID 24136580)
- Resveratrol inhibits the reaction [Benzo(a)pyrene results in decreased memory] (PMID 32619457)
- Resveratrol inhibits the reaction [[lead acetate results in increased abundance of Lead] which results in decreased memory] (PMID 33978298)
- Resveratrol results in decreased methotrexate transport, in Kidney (PMID 27377006)
- Resveratrol results in increased methotrexate transport, in Intestines (PMID 27377006)
- Resveratrol affects the reaction [Benzo(a)pyrene affects mitochondrial DNA replication], in Hippocampus (PMID 32619457)
- Resveratrol results in increased mitochondrial DNA replication, in Hippocampus (PMID 32619457)
- Resveratrol results in increased mitochondrial electron transport, cytochrome c to oxygen, in Kidney, Mitochondria (PMID 25895148)
- Resveratrol results in increased mitochondrial electron transport, succinate to ubiquinone, in Kidney, Mitochondria (PMID 25895148)
- Resveratrol inhibits the reaction [Rotenone results in decreased mitochondrial fission], in PC12 Cells (PMID 26770656)
- Resveratrol inhibits the reaction [Rotenone results in decreased mitochondrial fusion], in PC12 Cells (PMID 26770656)
- Resveratrol inhibits the reaction [Dietary Fats results in decreased mitochondrial genome maintenance], in Muscle, Skeletal, Mitochondria, Muscle (PMID 25686565)
- Resveratrol inhibits the reaction [Dietary Fats results in decreased mitochondrion morphogenesis], in Muscle, Skeletal, Mitochondria, Muscle (PMID 25686565)
- Resveratrol inhibits the reaction [Benzo(a)pyrene results in decreased mitochondrion organization], in Hippocampus, Mitochondria (PMID 32619457)
- Resveratrol inhibits the reaction [chromium hexavalent ion results in decreased mitochondrion organization], in Liver, Mitochondria (PMID 35024197)
- Resveratrol inhibits the reaction [Dietary Fats results in decreased mitochondrion organization], in Liver, Mitochondria (PMID 36989710)
- Resveratrol inhibits the reaction [Rotenone results in decreased mitochondrion organization], in PC12 Cells (PMID 26770656)
- Resveratrol analog inhibits the reaction [bisphenol A results in increased mononuclear cell migration], in Liver, Portal Vein (PMID 34067838)
- Resveratrol inhibits the reaction [Oxidopamine results in decreased NADH dehydrogenase (ubiquinone) activity], in Substantia Nigra, Mitochondria (PMID 34302886)
- Resveratrol inhibits the reaction [Oxidopamine results in decreased NADH dehydrogenase (ubiquinone) activity], in Corpus Striatum, Mitochondria (PMID 34302886)
- Resveratrol results in increased NADH metabolic process, in Kidney, Mitochondria (PMID 25895148)
- [Resveratrol results in increased NADH metabolic process] which results in increased abundance of NAD metabolite, in Kidney, Mitochondria (PMID 25895148)
- Resveratrol inhibits the reaction [Ethanol results in increased NAD metabolic process], in Insulin-Secreting Cells, Cell Line, Tumor (PMID 32087266)
- Resveratrol inhibits the reaction [[Ethanol results in increased NAD metabolic process] which results in decreased oxidation of NAD], in Insulin-Secreting Cells, Cell Line, Tumor (PMID 32087266)
- dorsomorphin inhibits the reaction [Resveratrol inhibits the reaction [Glucose results in increased NAD(P)H oxidase H2O2-forming activity]], in Myocytes, Cardiac, Cells, Cultured (PMID 26054749)
- Resveratrol inhibits the reaction [Glucose results in increased NAD(P)H oxidase H2O2-forming activity], in Myocytes, Cardiac, Cells, Cultured (PMID 26054749)
- Resveratrol affects the reaction [acetamiprid results in increased necrotic cell death], in Myocytes, Cardiac (PMID 39067744)
- Resveratrol inhibits the reaction [bisphenol A results in increased necrotic cell death], in Liver (PMID 37570835)
- Resveratrol inhibits the reaction [bisphenol A results in increased necrotic cell death], in Pancreas (PMID 37570835)
- Resveratrol affects negative regulation of apoptotic process, in Myocytes, Cardiac, Cells, Cultured (PMID 23284668)
- 6-chloro-2,3,4,9-tetrahydro-1H-carbazole-1-carboxamide inhibits the reaction [Resveratrol inhibits the reaction [Ethanol results in increased negative regulation of ATP biosynthetic process]], in Insulin-Secreting Cells, Cell Line, Tumor (PMID 32087266)
- Resveratrol inhibits the reaction [Ethanol results in increased negative regulation of ATP biosynthetic process], in Insulin-Secreting Cells, Cell Line, Tumor (PMID 32087266)
- Resveratrol results in increased negative regulation of calcineurin-NFAT signaling cascade, in Myocytes, Cardiac, Cells, Cultured (PMID 25394677)
- dorsomorphin inhibits the reaction [Resveratrol inhibits the reaction [Palmitic Acid affects negative regulation of cAMP-dependent protein kinase activity]], in Adipose Tissue (PMID 25108154)
- [Niacinamide results in decreased activity of SIRT1 protein] inhibits the reaction [Resveratrol inhibits the reaction [Palmitic Acid affects negative regulation of cAMP-dependent protein kinase activity]], in Adipose Tissue (PMID 25108154)
- Resveratrol inhibits the reaction [Fructose affects negative regulation of cAMP-dependent protein kinase activity], in Adipose Tissue (PMID 25108154)
- Resveratrol inhibits the reaction [Palmitic Acid affects negative regulation of cAMP-dependent protein kinase activity], in Adipose Tissue (PMID 25108154)
- Resveratrol inhibits the reaction [Hydrogen Peroxide affects negative regulation of catalase activity], in Astrocytes, Cell Line (PMID 23691207)
- Glyburide inhibits the reaction [Resveratrol affects negative regulation of cell death], in Myocytes, Cardiac, Cells, Cultured (PMID 23284668)
- Methylene Blue inhibits the reaction [Resveratrol affects negative regulation of cell death], in Myocytes, Cardiac, Cells, Cultured (PMID 23284668)
- Sphingosine inhibits the reaction [Resveratrol affects negative regulation of cell death], in Myocytes, Cardiac, Cells, Cultured (PMID 23284668)
- Resveratrol affects negative regulation of cell population proliferation, in Pituitary Gland, Cell Line, Tumor (PMID 24534837)
- Resveratrol results in increased negative regulation of cell population proliferation, in Insulin-Secreting Cells, Cell Line, Tumor (PMID 32087266)
- Resveratrol affects negative regulation of cysteine-type endopeptidase activity involved in apoptotic process, in Myocytes, Cardiac, Cells, Cultured (PMID 23284668)
- Resveratrol affects negative regulation of cytokine production involved in inflammatory response, in Carotid Arteries (PMID 23428596)
- Resveratrol affects negative regulation of ERK1 and ERK2 cascade, in Aorta, Thoracic, Myocytes, Smooth Muscle, Cells, Cultured (PMID 23428596)
- [[Oxygen deficiency co-treated with Blood Glucose deficiency] co-treated with Resveratrol] results in increased negative regulation of gastric mucosal blood circulation, in Stomach (PMID 11567657)
- Resveratrol results in increased negative regulation of glial cell proliferation, in Ileum, Enteric Nervous System, Neuroglia (PMID 29427784)
- [Resveratrol results in increased negative regulation of glial cell proliferation] which results in decreased expression of GFAP protein, in Ileum, Enteric Nervous System, Neuroglia (PMID 29427784)
- Resveratrol inhibits the reaction [Dibutyl Phthalate results in increased negative regulation of glutathione biosynthetic process], in Lung (PMID 33254669)
- [Resveratrol co-treated with Hydrogen Peroxide] affects negative regulation of glutathione peroxidase activity, in Astrocytes, Cell Line (PMID 23691207)
- Resveratrol affects negative regulation of histamine secretion by mast cell, in Mast Cells, Cell Line (PMID 23514766)
- Resveratrol affects negative regulation of I-kappaB kinase/NF-kappaB signaling, in Aorta, Thoracic, Myocytes, Smooth Muscle, Cells, Cultured (PMID 23428596)
- Resveratrol affects negative regulation of inflammatory response (PMID 23612842)
- 6-chloro-2,3,4,9-tetrahydro-1H-carbazole-1-carboxamide inhibits the reaction [Resveratrol inhibits the reaction [Ethanol results in increased negative regulation of insulin secretion involved in cellular response to glucose stimulus]], in Insulin-Secreting Cells, Cell Line, Tumor (PMID 32087266)
- N-(4-(1-benzoylpiperidin-4-yl)butyl)-3-(pyridin-3-yl)acrylamide inhibits the reaction [Resveratrol inhibits the reaction [Ethanol results in increased negative regulation of insulin secretion involved in cellular response to glucose stimulus]], in Insulin-Secreting Cells, Cell Line, Tumor (PMID 32087266)
- Resveratrol inhibits the reaction [Ethanol results in increased negative regulation of insulin secretion involved in cellular response to glucose stimulus], in Insulin-Secreting Cells, Cell Line, Tumor (PMID 32087266)
- Resveratrol affects negative regulation of interleukin-1 beta production, in Blood (PMID 24436987, 24513509)
- Resveratrol affects negative regulation of interleukin-6 production (PMID 24012391)
- Resveratrol affects negative regulation of interleukin-6 production, in Blood (PMID 24436987, 24513509)
- Resveratrol affects negative regulation of interleukin-6 production, in Brain (PMID 23371441)
- Resveratrol affects negative regulation of lipid biosynthetic process, in Liver (PMID 23274094)
- Resveratrol affects negative regulation of macrophage chemotaxis, in Adipose Tissue (PMID 24012391)
- [2-(2-amino-3-methoxyphenyl)-4H-1-benzopyran-4-one affects negative regulation of MAPK cascade] which results in decreased susceptibility to Resveratrol, in Brain (PMID 23435869)
- Resveratrol inhibits the reaction [Hydrogen Peroxide affects negative regulation of mitochondrial membrane potential], in Astrocytes, Cell Line (PMID 23691207)
- Resveratrol inhibits the reaction [Glucose results in increased negative regulation of mitotic cell cycle], in Muscle, Smooth, Vascular, Cells, Cultured (PMID 24971582)
- Resveratrol affects negative regulation of monocyte chemotactic protein-1 production, in Blood Vessels (PMID 24436987)
- Resveratrol affects negative regulation of monocyte chemotactic protein-1 production, in Serum (PMID 24012391)
- 2-(4-morpholinyl)-8-phenyl-4H-1-benzopyran-4-one inhibits the reaction [Resveratrol affects negative regulation of neuron apoptotic process], in Neurons (PMID 24602480)
- Resveratrol affects negative regulation of neuron apoptotic process, in Neurons (PMID 24602480)
- Resveratrol affects negative regulation of NF-kappaB transcription factor activity (PMID 24012391)
- Resveratrol affects negative regulation of NIK/NF-kappaB signaling, in Cell Nucleus (PMID 24436987)
- Resveratrol affects negative regulation of NIK/NF-kappaB signaling (PMID 24513509)
- Resveratrol affects negative regulation of peroxisome proliferator activated receptor signaling pathway, in Bone and Bones (PMID 23848300)
- Resveratrol affects negative regulation of phospholipase C activity, in Mast Cells, Cell Line (PMID 23514766)
- Resveratrol affects negative regulation of protein tyrosine kinase activity, in Mast Cells, Cell Line (PMID 23514766)
- Resveratrol affects negative regulation of reactive oxygen species biosynthetic process, in Blood (PMID 23380763)
- Resveratrol affects negative regulation of reactive oxygen species biosynthetic process, in Embryonic Structures, Myocytes, Cardiac, Cell Line (PMID 23891692)
- Resveratrol affects negative regulation of reactive oxygen species biosynthetic process, in Astrocytes, Cell Line (PMID 23284918)
- Resveratrol affects negative regulation of response to oxidative stress, in Carotid Arteries (PMID 23428596)
- Resveratrol inhibits the reaction [Dibutyl Phthalate results in increased negative regulation of superoxide dismutase activity], in Lung (PMID 33254669)
- Resveratrol inhibits the reaction [Doxorubicin affects negative regulation of superoxide dismutase activity], in Heart Ventricles (PMID 24939721)
- Resveratrol inhibits the reaction [Hydrogen Peroxide affects negative regulation of superoxide dismutase activity], in Astrocytes, Cell Line (PMID 23691207)
- Resveratrol inhibits the reaction [Streptozocin affects negative regulation of superoxide dismutase activity], in Penis (PMID 23792339)
- Resveratrol inhibits the reaction [[Tobacco Smoke Pollution co-treated with Lipopolysaccharides] affects negative regulation of superoxide dismutase activity], in Heart (PMID 24289075)
- Resveratrol affects negative regulation of tumor necrosis factor production, in Blood Vessels (PMID 24436987)
- Resveratrol affects negative regulation of tumor necrosis factor production, in Arteries (PMID 24513509)
- Resveratrol affects negative regulation of tumor necrosis factor production, in Serum (PMID 24012391)
- Resveratrol affects negative regulation of tumor necrosis factor production, in Brain (PMID 23371441)
- Resveratrol inhibits the reaction [[lead acetate results in increased abundance of Lead] which results in decreased neurogenesis], in CA1 Region, Hippocampal (PMID 33978298)
- Resveratrol inhibits the reaction [[lead acetate results in increased abundance of Lead] which results in increased neuron apoptotic process], in CA1 Region, Hippocampal, Neurons (PMID 33978298)
- Resveratrol inhibits the reaction [[Oxidopamine affects nitrate metabolic process] which results in increased abundance of Nitrites], in Substantia Nigra (PMID 34302886)
- Resveratrol inhibits the reaction [[Oxidopamine affects nitrate metabolic process] which results in increased abundance of Nitrites], in Corpus Striatum (PMID 34302886)
- Resveratrol inhibits the reaction [[IL1B protein co-treated with IFNG protein] results in increased nitric oxide biosynthetic process], in Hepatocytes, Cells, Cultured (PMID 26283207)
- Resveratrol promotes the reaction [Carbon Tetrachloride affects nitric oxide biosynthetic process], in Liver (PMID 23262250)
- [bisphenol A co-treated with Dietary Fats co-treated with Resveratrol] results in increased nitric oxide metabolic process, in Plasma (PMID 31489946)
- [[bisphenol A co-treated with Dietary Fats co-treated with Resveratrol] results in increased nitric oxide metabolic process] which results in increased abundance of N,N-dimethylarginine, in Plasma (PMID 31489946)
- Resveratrol inhibits the reaction [[bisphenol A co-treated with Dietary Fats] results in increased nitric oxide metabolic process], in Urine (PMID 31489946)
- Resveratrol inhibits the reaction [[[bisphenol A co-treated with Dietary Fats] results in increased nitric oxide metabolic process] which results in decreased abundance of Nitric Oxide], in Urine (PMID 31489946)
- Resveratrol inhibits the reaction [bisphenol A results in increased nitric oxide metabolic process], in Urine (PMID 31489946)
- Resveratrol inhibits the reaction [[bisphenol A results in increased nitric oxide metabolic process] which results in decreased abundance of Nitric Oxide], in Urine (PMID 31489946)
- [Dimethyl Sulfoxide co-treated with Resveratrol] inhibits the reaction [Lipopolysaccharides results in increased osteoclast differentiation], in Gingiva (PMID 26497626)
- Resveratrol inhibits the reaction [[bisphenol A analog affects polysaccharide metabolic process] which results in decreased abundance of Polysaccharides], in Uterus (PMID 33582552)
- PRKAA1 protein mutant form inhibits the reaction [Resveratrol inhibits the reaction [Hydrogen Peroxide results in increased positive regulation of apoptotic DNA fragmentation]], in Myoblasts, Cardiac, Cell Line (PMID 18850225)
- Resveratrol affects positive regulation of apoptotic DNA fragmentation, in Pituitary Gland, Cell Line, Tumor (PMID 24092990)
- Resveratrol inhibits the reaction [Hydrogen Peroxide results in increased positive regulation of apoptotic DNA fragmentation], in Myoblasts, Cardiac, Cell Line (PMID 18850225)
- 3-methyladenine promotes the reaction [Resveratrol affects positive regulation of apoptotic process], in Pituitary Gland, Cell Line, Tumor (PMID 24534837)
- bafilomycin A1 promotes the reaction [Resveratrol affects positive regulation of apoptotic process], in Pituitary Gland, Cell Line, Tumor (PMID 24534837)
- dorsomorphin inhibits the reaction [Resveratrol inhibits the reaction [Ethanol affects positive regulation of apoptotic process]], in Schwann Cells, Cells, Cultured (PMID 23770283)
- Niacinamide inhibits the reaction [Resveratrol inhibits the reaction [Ethanol affects positive regulation of apoptotic process]], in Schwann Cells, Cells, Cultured (PMID 23770283)
- Resveratrol affects positive regulation of apoptotic process, in Pituitary Gland, Cell Line, Tumor (PMID 24092990, 24534837)
